Candidate Homo sapiens genes, from OCR of the figure and alias matching: MAPK1, TGFB3, TGFB2, MAPK11, TGFB1, MAPK3, SMAD4, SMAD2, MAPK12, ATP7A, MAPK13, MAPK14

Caption: Non-canonical TGFβ signaling promotes the phospho-eIF4E dependent translation of EMT/metastasis-promoting transcripts, which are induced transcriptionally by the canonical SMAD pathway.
Paper: Phosphorylation of eIF4E promotes EMT and metastasis via translational control of SNAIL and MMP-3. Nathaniel Robichaud, et al. Oncogene. 2015 Apr 16;34(16):2032-2042. PMC4978545, F8
Pathway figure: Phosphorylation of eIF4E promotes EMT and metastasis via translational control of SNAIL and MMP-3
